Lipidomics-Assisted GWAS (lGWAS) Approach for Improving High-Temperature Stress Tolerance of Crops
Lipidomics-Assisted GWAS (lGWAS) Approach for Improving High-Temperature Stress Tolerance of Crops. Velumani Pranneshraj, et al. Int J Mol Sci. 2022 Aug;23(16):9389. PMC9409476, F1

Overview of the fatty acid de novo and lipid biosynthetic pathways (prokaryotic and eukaryotic) in chloroplast and endoplasmic reticulum with major lipid remodelling changes occurring in the pathways under high-temperature conditions. Prokaryotic pathway lipids are represented in yellow and eukaryotic lipids are represented in red. Lipids highlighted in blue are decreased, and those highlighted in black increase under high temperatures. The figure showing the steps of fatty acid and lipid biosynthesis is modified from Holzl and Dormann [] and Higashi and Saito []. Collectively, the light and dark reactions of photosynthesis yield pyruvate. The pyruvate dehydrogenase in chloroplast links the pyruvate metabolism and de novo fatty acid biosynthesis yielding the acetyl-CoA. Several condensation steps occur to provide 16:0-ACP, 18:0-ACP, and 18:1-ACP for prokaryotic lipid synthesis pathway or exported into ER for utilisation in eukaryotic lipid synthesis pathway. The fatty acids exported to ER are then made into DAGs and exported back to chloroplast for plastidic lipid synthesis. Under high temperatures, overall contribution of prokaryotic pathway for galactolipid synthesis is reduced, and eukaryotic pathway is increased. Abbreviations: FFA, free fatty acid;16:0, palmitic acid; 16:3, hexadecatrienoic acid; 18:0, stearic acid; 18:1, oleic acid; 18:2, linoleic acid; 18:3, linolenic acid; ACP, acyl carrier protein; Gro-3-P, glyceraldehyde-3-phosphate; CDP, cytidine diphosphate; CTP, cytidine triphosphate; UDP, uridine diphosphate; DAG, diacyl glycerol; LPA, lysophosphatidic acid, PA, phosphatidic acid; PG, phosphatidyl glycerol; PC, phosphatidyl choline; PE, phosphatidyl ethanolamine; PS, phosphatidyl serine; PI, phosphatidyl inositol; PI(4,5)-bP, phosphatidyl inositol-4,5-bisphosphate; MGDG, monogalactosyl diacylglycerol; DGDG, digalactosyl diacylglycerol; SQDG, sulfoquinovosyl diacylglycerol; MDA, malondialdehyde.
